# hsa-miR-425-5p

Organism: Homo sapiens
Source: DIANA-TarBase

Experimentally supported targets (114):
- ZNF148 (zinc finger protein 148)
- WLS (Wnt ligand secretion mediator)
- LENG8 (leukocyte receptor cluster member 8)
- BRD10 (bromodomain containing 10)
- HNRNPD (heterogeneous nuclear ribonucleoprotein D)
- ZBTB21 (zinc finger and BTB domain containing 21)
- VPS26C (VPS26 endosomal protein sorting factor C)
- INPP5E (inositol polyphosphate-5-phosphatase E)
- PCNX2 (pecanex 2)
- ZNF318 (zinc finger protein 318)
- LARS1 (leucyl-tRNA synthetase 1)
- HECTD1 (HECT domain E3 ubiquitin protein ligase 1)
- TUBA1B (tubulin alpha 1b)
- SSR4 (signal sequence receptor subunit 4)
- PDIK1L (PDLIM1 interacting kinase 1 like)
- BRWD1 (bromodomain and WD repeat domain containing 1)
- DBNL (drebrin like)
- AHNAK (AHNAK nucleoprotein)
- ZDBF2 (zinc finger DBF-type containing 2)
- ATP5F1B (ATP synthase F1 subunit beta)
- FSCN1 (fascin actin-bundling protein 1)
- RAP2A (RAP2A, member of RAS oncogene family)
- PEDS1-UBE2V1 (PEDS1-UBE2V1 readthrough)
- HDLBP (high density lipoprotein binding protein)
- PSMD1 (proteasome 26S subunit, non-ATPase 1)
- GPNMB (glycoprotein nmb)
- ASNSD1 (asparagine synthetase domain containing 1)
- DCUN1D4 (defective in cullin neddylation 1 domain containing 4)
- PLEKHB2 (pleckstrin homology domain containing B2)
- ARMC10 (armadillo repeat containing 10)
- ADAR (adenosine deaminase RNA specific)
- ADAM9 (ADAM metallopeptidase domain 9)
- PURB (purine rich element binding protein B)
- NOL11 (nucleolar protein 11)
- MED4 (mediator complex subunit 4)
- CTSB (cathepsin B)
- GLS (glutaminase)
- ZNF304 (zinc finger protein 304)
- GLRA3 (glycine receptor alpha 3)
- PTPN1 (protein tyrosine phosphatase non-receptor type 1)
- EEF1B2 (eukaryotic translation elongation factor 1 beta 2)
- DDX6 (DEAD-box helicase 6)
- USP6NL (USP6 N-terminal like)
- IPMK (inositol polyphosphate multikinase)
- C5orf24 (chromosome 5 open reading frame 24)
- SMURF1 (SMAD specific E3 ubiquitin protein ligase 1)
- SMARCD2 (SWI/SNF related BAF chromatin remodeling complex subunit D2)
- YWHAQ (tyrosine 3-monooxygenase/tryptophan 5-monooxygenase activation protein theta)
- SNAI2 (snail family transcriptional repressor 2)
- POLH (DNA polymerase eta)
- C1GALT1 (core 1 synthase, glycoprotein-N-acetylgalactosamine 3-beta-galactosyltransferase 1)
- PHF3 (PHD finger protein 3)
- CPOX (coproporphyrinogen oxidase)
- LHFPL2 (LHFPL tetraspan subfamily member 2)
- PTBP3 (polypyrimidine tract binding protein 3)
- POGZ (pogo transposable element derived with ZNF domain)
- RFX5 (regulatory factor X5)
- MEF2C (myocyte enhancer factor 2C)
- GCN1 (GCN1 activator of EIF2AK4)
- PPM1F (protein phosphatase, Mg2+/Mn2+ dependent 1F)
- RSF1 (remodeling and spacing factor 1)
- HDGF (heparin binding growth factor)
- ACTB (actin beta)
- JMY (junction mediating and regulatory protein, p53 cofactor)
- HSPA13 (heat shock protein family A (Hsp70) member 13)
- SRRM2 (serine/arginine repetitive matrix 2)
- LOXL2 (lysyl oxidase like 2)
- TXN2 (thioredoxin 2)
- NRAS (NRAS proto-oncogene, GTPase)
- PRKAR1A (protein kinase cAMP-dependent type I regulatory subunit alpha)
- ESCO1 (establishment of sister chromatid cohesion N-acetyltransferase 1)
- HNRNPA0 (heterogeneous nuclear ribonucleoprotein A0)
- SLC35E1 (solute carrier family 35 member E1)
- ATP1B1 (ATPase Na+/K+ transporting subunit beta 1)
- PRR14L (proline rich 14 like)
- ARF3 (ARF GTPase 3)
- ECPAS (Ecm29 proteasome adaptor and scaffold)
- AFF4 (ALF transcription elongation factor 4)
- MYO1B (myosin IB)
- SERPINB9 (serpin family B member 9)
- B4GALT6 (beta-1,4-galactosyltransferase 6)
- CRKL (CRK like proto-oncogene, adaptor protein)
- STT3B (STT3 oligosaccharyltransferase complex catalytic subunit B)
- CUL4B (cullin 4B)
- RHBDD2 (rhomboid domain containing 2)
- MFSD8 (major facilitator superfamily domain containing 8)
- ENO1 (enolase 1)
- ABL2 (ABL proto-oncogene 2, non-receptor tyrosine kinase)
- POLR2A (RNA polymerase II subunit A)
- PCDHGC3 (protocadherin gamma subfamily C, 3)
- SEPSECS (Sep (O-phosphoserine) tRNA:Sec (selenocysteine) tRNA synthase)
- GPR158 (G protein-coupled receptor 158)
- RPS28 (ribosomal protein S28)
- MAP3K13 (mitogen-activated protein kinase kinase kinase 13)
- ATP5MK (ATP synthase membrane subunit k)
- PTEN (phosphatase and tensin homolog)
- AP3M1 (adaptor related protein complex 3 subunit mu 1)
- SERPINE1 (serpin family E member 1)
- STAM (signal transducing adaptor molecule)
- CXCL3 (C-X-C motif chemokine ligand 3)
- CCT4 (chaperonin containing TCP1 subunit 4)
- CAD (carbamoyl-phosphate synthetase 2, aspartate transcarbamylase, and dihydroorotase)
- SFT2D1 (SFT2 domain containing 1)
- NUP98 (nucleoporin 98 and 96 precursor)
- GLCCI1 (glucocorticoid induced 1)
- GFOD1 (Gfo/Idh/MocA-like oxidoreductase domain containing 1)
- TNRC6A (trinucleotide repeat containing adaptor 6A)
- SOD2 (superoxide dismutase 2)
- SPARC (secreted protein acidic and cysteine rich)
- FN1 (fibronectin 1)
- FZD3 (frizzled class receptor 3)
- CCDC88B (coiled-coil and HOOK domain protein 88B)
- KIAA0319L (KIAA0319 like)
- LPP (LIM domain containing preferred translocation partner in lipoma)
